Curated chemical-gene interactions, Comparative Toxicogenomics Database
Organism: Aphis gossypii

The compound binds to protein:
- GSTS2 (PMID 25512683)

Compound: Quercetin (MeSH D011794)
